Trichocytes
Organism: Homo sapiens
Source: PanglaoDB, cell type

Members (6):
1. DSG2, DSG4, HOXC13, KRT37, KRT81, KRT86